Causal activity model. Organism: Schizosaccharomyces pombe.

1. glycerone-phosphate O-acyltransferase activity, enabled by sct1 [GO_REF:0000033]
   glycerone phosphate(2-) (located in cytosol) + acyl-CoA(4-) (located in endoplasmic reticulum) => coenzyme A(4-) (located in endoplasmic reticulum) + 1-acylglycerone 3-phosphate(2-) (located in endoplasmic reticulum) [GO_REF:0000033]
   occurs in: endoplasmic reticulum [PMID 16823372]
   part of: phosphatidic acid biosynthetic process [PMID 32930427]
2. acylglycerone-phosphate reductase (NADP+) activity, enabled by ayr2 [GO_REF:0000024]
   1-acylglycerone 3-phosphate(2-) (located in endoplasmic reticulum) => 1-acyl-sn-glycerol 3-phosphate(2-) (located in endoplasmic reticulum) [GO_REF:0000024, GO_REF:0000033]
   occurs in: endoplasmic reticulum [GO_REF:0000024]
   part of: phosphatidic acid biosynthetic process [GO_REF:0000024]
3. acylglycerone-phosphate reductase (NADP+) activity, enabled by ayr1 [GO_REF:0000033]
   1-acylglycerone 3-phosphate(2-) (located in endoplasmic reticulum) => 1-acyl-sn-glycerol 3-phosphate(2-) (located in endoplasmic reticulum) [GO_REF:0000033]
   occurs in: endoplasmic reticulum [GO_REF:0000033, PMID 16823372]
   part of: phosphatidic acid biosynthetic process [GO_REF:0000033]
4. glycerol-3-phosphate dehydrogenase (NAD+) activity, enabled by gpd2 [GO_REF:0000116]
   glycerone phosphate(2-) (located in cytosol) => sn-glycerol 3-phosphate(2-) (located in cytosol) [GO_REF:0000033, PMID 8825100]
   occurs in: cytosol [GO_REF:0000033]
   part of: glycerol biosynthetic process [PMID 8704325]
5. ATP-dependent diacylglycerol kinase activity, enabled by ptp4 [GO_REF:0000024]
   1,2-diacyl-sn-glycerol (located in endoplasmic reticulum membrane) => 1,2-diacyl-sn-glycerol 3-phosphate(2-) (located in endoplasmic reticulum membrane) [GO_REF:0000024]
   occurs in: endoplasmic reticulum membrane [GO_REF:0000033]
   part of: phosphatidic acid biosynthetic process [GO_REF:0000033, PMID 36695178]
6. glycerol-3-phosphate dehydrogenase (NAD+) activity, enabled by gpd1 [PMID 8825100]
   glycerone phosphate(2-) (located in cytosol) => sn-glycerol 3-phosphate(2-) (located in cytosol) [GO_REF:0000033, PMID 8825100]
   occurs in: cytosol [GO_REF:0000033, PMID 16823372]
   part of: glycerol biosynthetic process [PMID 8825100]
7. glycerol-3-phosphate O-acyltransferase activity, enabled by sct1 [GO_REF:0000033]
   sn-glycerol 3-phosphate(2-) (located in cytosol) + acyl-CoA(4-) (located in endoplasmic reticulum) => 1-acyl-sn-glycerol 3-phosphate(2-) (located in endoplasmic reticulum) + coenzyme A(4-) (located in endoplasmic reticulum) [GO_REF:0000033]
   occurs in: endoplasmic reticulum [PMID 16823372]
   part of: phosphatidic acid biosynthetic process [PMID 32930427]
8. 1-acylglycerol-3-phosphate O-acyltransferase activity, enabled by vps66 [GO_REF:0000024]
   1-acyl-sn-glycerol 3-phosphate(2-) (located in endoplasmic reticulum) + acyl-CoA(4-) (located in endoplasmic reticulum) => 1,2-diacyl-sn-glycerol 3-phosphate(2-) (located in endoplasmic reticulum membrane) + coenzyme A(4-) (located in endoplasmic reticulum) [GO_REF:0000024, GO_REF:0000033]
   occurs in: endoplasmic reticulum [PMID 16823372]
   part of: phosphatidic acid biosynthetic process [GO_REF:0000111]
9. lysophosphatidic acid acyltransferase activity, enabled by SPAC6G10.03c [GO_REF:0000033]
   1-acyl-sn-glycerol 3-phosphate(2-) (located in endoplasmic reticulum) + acyl-CoA(4-) (located in endoplasmic reticulum) => 1,2-diacyl-sn-glycerol 3-phosphate(2-) (located in endoplasmic reticulum membrane) + coenzyme A(4-) (located in endoplasmic reticulum) [GO_REF:0000033]
   occurs in: endoplasmic reticulum [PMID 16823372]
   part of: phosphatidic acid biosynthetic process [GO_REF:0000033]
10. 1-acylglycerol-3-phosphate O-acyltransferase activity, enabled by slc1 [GO_REF:0000033]
   1-acyl-sn-glycerol 3-phosphate(2-) (located in endoplasmic reticulum) + acyl-CoA(4-) (located in endoplasmic reticulum) => 1,2-diacyl-sn-glycerol 3-phosphate(2-) (located in endoplasmic reticulum membrane) + coenzyme A(4-) (located in endoplasmic reticulum) [GO_REF:0000033]
   occurs in: endoplasmic reticulum membrane [GO_REF:0000036]
   part of: phosphatidic acid biosynthetic process [GO_REF:0000033]
11. diacylglycerol cholinephosphotransferase activity, enabled by ept1 [GO_REF:0000024]
   1,2-diacyl-sn-glycerol (located in nuclear envelope) + CDP-choline(1-) (located in nuclear envelope) => 1,2-diacyl-sn-glycero-3-phosphocholine (located in nuclear envelope) + cytidine 5'-monophosphate(2-) (located in cytosol) [GO_REF:0000024]
   occurs in: nuclear envelope [PMID 36695178]
   part of: phosphatidylcholine biosynthetic process [GO_REF:0000024]
12. D-type glycerophospholipase activity, enabled by pld1 [GO_REF:0000033, PMID 20579106]
   1,2-diacyl-sn-glycero-3-phosphocholine (located in nuclear envelope) => 1,2-diacyl-sn-glycerol 3-phosphate(2-) (located in endoplasmic reticulum membrane) + choline (located in cytosol) [GO_REF:0000033, PMID 20579106]
   occurs in: cytosol [PMID 16823372]
   part of: phosphatidic acid biosynthetic process [GO_REF:0000002]
13. phosphatidate phosphatase activity, enabled by ned1 [GO_REF:0000033]
   1,2-diacyl-sn-glycerol 3-phosphate(2-) (located in endoplasmic reticulum membrane) => 1,2-diacyl-sn-glycerol (located in endoplasmic reticulum membrane) [GO_REF:0000033]
   occurs in: endoplasmic reticulum membrane [GO_REF:0000024]
   part of: triglyceride biosynthetic process [GO_REF:0000033]
14. diacylglycerol O-acyltransferase activity, enabled by dga1 [GO_REF:0000033, PMID 12963726]
   1,2-diacyl-sn-glycerol (located in endoplasmic reticulum membrane) + acyl-CoA(4-) (located in endoplasmic reticulum) => coenzyme A(4-) (located in endoplasmic reticulum) + triacyl-sn-glycerol (located in endoplasmic reticulum) [GO_REF:0000033, PMID 12963726]
   occurs in: endoplasmic reticulum membrane [GO_REF:0000033]
   part of: triglyceride biosynthetic process [GO_REF:0000033, PMID 12963726]
15. phospholipid:diacylglycerol acyltransferase activity, enabled by plh1 [GO_REF:0000033, PMID 12963726]
   1,2-diacyl-sn-glycerol (located in endoplasmic reticulum membrane) + 1,2-diacyl-sn-glycero-3-phospholipid (located in endoplasmic reticulum membrane) => triacyl-sn-glycerol (located in endoplasmic reticulum) + monoacyl-sn-glycero-3-phospholipid (located in endoplasmic reticulum) [GO_REF:0000024, GO_REF:0000033, PMID 12963726]
   occurs in: endoplasmic reticulum membrane [GO_REF:0000036]
   part of: triglyceride biosynthetic process [GO_REF:0000033, PMID 12963726]

Gene products: SPAC6G10.03c, ayr1, ayr2, dga1, ept1, gpd1, gpd2, ned1, pld1, plh1, ptp4, sct1, slc1, vps66

Model: phosphatidic acid biosynthetic process (GO:0006654) and triglyceride biosynthetic process (GO:0019432)